para-aminobenzoate synthetase component I
KEGG ortholog K01665
Symbol: pabB
EC: 2.6.1.85

## Reactions catalysed
  Chorismate + L-Glutamine <=> 4-Amino-4-deoxychorismate + L-Glutamate (R01716)

## Pathways
  Folate biosynthesis (map00790)
  Biosynthesis of cofactors (map01240)

## Functional classification
  Enzymes > 2. Transferases > 2.6  Transferring nitrogenous groups > 2.6.1  Transaminases > 2.6.1.85  aminodeoxychorismate synthase

## Genes in model organisms
  Escherichia coli K-12 MG1655: pabB
  Mycobacterium tuberculosis H37Rv: Rv1005c
  Pseudomonas aeruginosa PAO1: pabB
  Synechocystis sp. PCC 6803: trpE

## Cross-references
  COG: COG0147
  GO: 0046820

## References
  Goncharoff P and Nichols BP. Nucleotide sequence of Escherichia coli pabB indicates a common evolutionary origin of p-aminobenzoate synthetase and anthranilate synthetase. J Bacteriol 159:57-62 (1984) PMID:6330050
  Parsons JF et al. Structure of Escherichia coli aminodeoxychorismate synthase: architectural conservation and diversity in chorismate-utilizing enzymes. Biochemistry 41:2198-208 (2002) doi:10.1021/bi015791b
